Organism: Burkholderia phymatum STM815
Source: RegPrecise 3
Regulator type: Transcription factor
Size: 2 genes in 2 operons
Method: comparative genomics reconstruction; positions are relative to the first gene's start codon

Regulated operons:
- PF00583. Site: GCTGGCTCCAT-(13)-TCTGGTTCTTA-(2)-AGCGCGCGACG at -107 (score 10.1). Genes: PF00583 (Bphy_4081): GCN5-related N-acetyltransferase.
- PF00583. Site: CGTGGCTCCAT-(13)-GGTGGAGCTAA-(2)-ATGGTGCCACA at -99 (score 11.7). Genes: PF00583 (Bphy_4113): GCN5-related N-acetyltransferase.

Regulon: PdxW regulon
Biological process: Pyridoxine/pyridoxal homeostasis
Effector: Pyridoxal-5-phosphate
Regulator family: GntR/MocR
Regulator locus tag: Bphy_4112
Regulog: PdxW - Burkholderia
